nckap1 (ZFIN:ZDB-GENE-030131-4426)
Organism: Danio rerio
Type: Gene Ontology causal activity model

Annotated activities:
- nckap1 acts causally upstream of or within neuron projection morphogenesis [mutant phenotype: PMID 24371087]
- nckap1 has protein binding; input pcdh18b [physical interaction: PMID 24371087]